Organism: Homo sapiens
Category: Metabolite Pathway / Metabolic

## Summary
Indoleacetyl glutamine is indolic derivative of tryptophan. It is generated from indoleacetic acid. Indoleacetic acid (IAA) is a breakdown product of tryptophan metabolism and is often produced by the action of bacteria in the mammalian gut. Some endogenous production of IAA in mammalian tissues also occurs. It may be produced by the decarboxylation of tryptamine or the oxidative deamination of tryptophan. Indoleacetyl glutamine frequently occurs at low levels in urine and has been found in elevated levels in the urine of patients with hartnup disease, the characteristic symptoms of the disease are mental retardation and pellagra like skin rash. Several intestinal bacteria, such as Bacteroides, Clostridia, and E. coli, can catabolize Trp to tryptamine and indole pyruvic acid, which are then converted to indole-3-acetic acid, indole propionic acid, and indole lactic acid. Indole-3-acetic acid can be further combined with glutamine to produce indolyl acetyl glutamine in the liver or oxidized to indole-3-aldehyde (IAld) through peroxidase-catalyzed aerobic oxidation.

## Proteins
Aminotransferase; Oxidoreductase

## Genes in the diagram
FDF70_15780, rnfB

## Compounds and other labels in the diagram
Amino acid; indole-3-pyruvate; Indoleacetic acid; Indoleacetyl glutamine; Indolelactic acid; L-Glutamine; L-Tryptophan

## References
PMID 26317986, PMID 34986597, PMID 29468141, PMID 33804088

Pathway: Metabolism and Physiological Effects of Indolelacetyl glutamine (SMP0126755, PW128359)